MNXR156190: Energy transfer (Allophycocyanin to PSII ChlA Qy)

Reaction: 20 Allocyanobilin (phycobilisome core) + 19 Photosystem II excited chlorophyll A, Qy band (long wavelength) + Photon energy loss (heat/fluorescence) = 20 Excited allocyanobilin (phycobilisome core) + 19 Chlorophyll a
Not balanced or not checked.
Compounds:
- Allocyanobilin (phycobilisome core) (MNXM1092553; biggM:allocy)
- Photosystem II excited chlorophyll A, Qy band (long wavelength) (MNXM1092695; biggM:chla_qy2_exc)
- Photon energy loss (heat/fluorescence) (MNXM1093977; biggM:pho_loss)
- Excited allocyanobilin (phycobilisome core) (MNXM1092554; biggM:allocy_exc)
- Chlorophyll a (MNXM736583; biggM:cholphya)

The same reaction in each source database:
- BiGG ETAPCPSII (Energy transfer (Allophycocyanin to PSII ChlA Qy)): Allocyanobilin (phycobilisome core) + 0.05 Photon energy loss (heat/fluorescence) + 0.95 Photosystem II excited chlorophyll A, Qy band (long wavelength) = 0.95 Chlorophyll a + Excited allocyanobilin (phycobilisome core)
